1-(5-(2-thenyloxy)-1H-indol-3-yl)propan-2-amine
organism not stated, Comparative Toxicogenomics Database, MeSH C092430

Interactions in context:
- 1-(5-(2-thenyloxy)-1H-indol-3-yl)propan-2-amine binds to and results in increased activity of HTR2B protein (PMID 21414306)
